Candidate Homo sapiens genes, from OCR of the figure and alias matching: PTEN, HSP90AB1, CD40, ACTB, HRAS, CTNNB1, AKT1, NOS3, EDN1, TLR4, HGF, SMAD3, EGFR, CD34, HDAC1, MAPK3, TNF, PDGFRB, PPARG, CSF1, TP53, SRC, CXCL12, INS

Caption: The protein-protein interaction (PPI) network is illustrated in control samples. This figure represents protein interactions observed in control samples, emphasizing significant characteristics such as a high density of nodes, which signifies intricate interactions, and central hub proteins such as Epidermal Growth Factor Receptor (EGFR) and CD40 (CD40), which act as key regulators. The modular architecture of the network implies the existence of functional complexes or pathways, while the discovery of novel interactions may uncover previously unrecognized connections. Important considerations include the necessity for experimental validation to reduce false positives, employing gene ontology and literature reviews to assess functional significance, and acknowledging the dynamic nature of PPI networks, which fluctuate according to cellular conditions
Paper: Integrated Expression Analysis May Support Serine/Threonine Kinases as Common Hub Genes in Breast Cancer. Mohammad Soleiman Ekhtiyari, et al. Iran J Med Sci. 2025 Oct;50(10). PMC12557343, F6
Pathway figure: Protein-protein interaction (PPI) network is illustrated in control samples
